soluble cytochrome b562
KEGG ortholog K15536
Symbol: cybC

Functional classification
* KEGG Orthology (KO) > Not Included in Pathway or Brite > Unclassified: metabolism > Energy metabolism

Cross-references
* COG: COG3783
